Organism: Homo sapiens
Modification: polyubiquitination

Substrates and sites (the sources may list a subunit or partner of the modifying enzyme):
- MAP3K7: Lys158 [SIGNOR; PMID 22084099]

Enzyme: TRIM8
Protein name: E3 ubiquitin-protein ligase TRIM8